L-canavanine degradation I

Organisms with evidence: Canavalia ensiformis, Canavalia lineata
Source: PlantCyc 17.0

Reaction steps:
1. L-canavanine + H2O => H+ + L-canaline + urea (EC 3.5.3.1; RXN-34)
   enzyme: arginase [Canavalia ensiformis], gene not recorded
2. H+ + L-canaline + NADPH => L-homoserine + ammonium + NADP+ (EC 1.6.6; RXN-35)
   enzyme: canaline reductase [Canavalia ensiformis], gene not recorded; inhibited by hydroxylamine (competitive), carboxymethoxylamine (competitive), N-ethylmaleimide; evidence: PMID 1542671

Identifier: PWY-31
Pathway class: L-canavanine Degradation
Expected taxonomic range: Fabaceae
References: PMID 1542671

Summary:
Canavanine, an arginine analog, accumulates in many leguminous plants as a nitrogen storage compound and an antimetabolite involved in plant defense. Arginase catalyzes the first step of canavanine degradation. The reaction releases the stored nitrogen as urea which is further degraded to ammonia by urease. Canaline is a byproduct of the arginase reaction. Canaline is toxic and does not accumulate in plants. The toxicity of canaline comes from its ability to form stable oximes with the carbonyl group of aldehydes and acids and thus depletes TCA cycle compounds. In addition, the formation of canaline-pyridoxal phosphate oxime with pyridoxal phosphate inhibits pyridoxal phosphate-containing enzymes. Canaline is irreversibly converted by canaline reductase which releases homoserine and ammonia. The carbon skeleton released in the form of homoserine supports the biosynthesis of other protein amino acids. In addition, canaline can also be detoxified to canaline-glyoxylate oxime or 3-oxoproprionate (reviewed in). The jack bean canaline reductase is a novel enzyme which is the only known enzyme to use NADPH to cleave an O-N bond[PMID 1542671].
